# Peptidase family A22
Organism: Homo sapiens
Source: HGNC, mainclass

Members (7):
- HM13, PSEN1, PSEN2, SPPL2A, SPPL2B, SPPL2C, SPPL3